SLC1A2+GLS
Organism: Homo sapiens

Receptors in cell-cell communication lists:
1. GRIA1 (Glutamate receptor 1): listed by CellChatDB v2; Glutamate signalling; non-protein signaling; PMID 24155668, 14612154
2. GRIA2 (Glutamate receptor 2): listed by CellChatDB v2; Glutamate signalling; non-protein signaling; PMID 24155668, 14612154
3. GRIA3 (Glutamate receptor 3): listed by CellChatDB v2; Glutamate signalling; non-protein signaling; PMID 24155668, 14612154
4. GRIA4 (Glutamate receptor 4): listed by CellChatDB v2; Glutamate signalling; non-protein signaling; PMID 24155668, 14612154
5. GRIK1 (Glutamate receptor ionotropic, kainate 1): listed by CellChatDB v2; Glutamate signalling; non-protein signaling; PMID 24155668, 14612154
6. GRIK1+GRIK4: listed by CellChatDB v2; Glutamate signalling; non-protein signaling; PMID 24155668, 31776169, 32594024
7. GRIK1+GRIK5: listed by CellChatDB v2; Glutamate signalling; non-protein signaling; PMID 24155668, 31776169, 32594024
8. GRIK2 (Glutamate receptor ionotropic, kainate 2): listed by CellChatDB v2; Glutamate signalling; non-protein signaling; PMID 24155668, 14612154
9. GRIK2+GRIK4: listed by CellChatDB v2; Glutamate signalling; non-protein signaling; PMID 24155668, 31776169, 32594024
10. GRIK2+GRIK5: listed by CellChatDB v2; Glutamate signalling; non-protein signaling; PMID 24155668, 31776169, 32594024
11. GRIK3 (Glutamate receptor ionotropic, kainate 3): listed by CellChatDB v2; Glutamate signalling; non-protein signaling; PMID 24155668, 14612154
12. GRIK3+GRIK4: listed by CellChatDB v2; Glutamate signalling; non-protein signaling; PMID 24155668, 31776169, 32594024
13. GRIK3+GRIK5: listed by CellChatDB v2; Glutamate signalling; non-protein signaling; PMID 24155668, 31776169, 32594024
14. GRIN1+GRIN2A: listed by CellChatDB v2; Glutamate signalling; non-protein signaling; PMID 24155668, 31776169, 32594024
15. GRIN1+GRIN2B: listed by CellChatDB v2; Glutamate signalling; non-protein signaling; PMID 24155668, 31776169, 32594024
16. GRIN1+GRIN2C: listed by CellChatDB v2; Glutamate signalling; non-protein signaling; PMID 24155668, 31776169, 32594024
17. GRIN1+GRIN2D: listed by CellChatDB v2; Glutamate signalling; non-protein signaling; PMID 24155668, 31776169, 32594024
18. GRM1 (Metabotropic glutamate receptor 1): listed by CellChatDB v2; Glutamate signalling; non-protein signaling; PMID 24155668, 14612154
19. GRM2 (Metabotropic glutamate receptor 2): listed by CellChatDB v2; Glutamate signalling; non-protein signaling; PMID 24155668, 14612154
20. GRM3 (Metabotropic glutamate receptor 3): listed by CellChatDB v2; Glutamate signalling; non-protein signaling; PMID 24155668, 14612154
21. GRM4 (Metabotropic glutamate receptor 4): listed by CellChatDB v2; Glutamate signalling; non-protein signaling; PMID 24155668, 14612154
22. GRM5 (Metabotropic glutamate receptor 5): listed by CellChatDB v2; Glutamate signalling; non-protein signaling; PMID 24155668, 14612154
23. GRM6 (Metabotropic glutamate receptor 6): listed by CellChatDB v2; Glutamate signalling; non-protein signaling; PMID 24155668, 14612154
24. GRM7 (Metabotropic glutamate receptor 7): listed by CellChatDB v2; Glutamate signalling; non-protein signaling; PMID 24155668, 14612154
25. GRM8 (Metabotropic glutamate receptor 8): listed by CellChatDB v2; Glutamate signalling; non-protein signaling; PMID 24155668, 14612154